Pathway figure: GRK2 – A Link Between Myocardial Contractile Function and Cardiac Metabolism
Paper: GRK2 – A Link Between Myocardial Contractile Function and Cardiac Metabolism. Meryl C. Woodall, et al. Circ Res. ;114(10):1661-1670. PMC4095756
Candidate Homo sapiens genes, from OCR of the figure and alias matching: GNAS, GNA15, GNAT2, GNAI2, GSK3A, AKT2, GNAZ, GNAO1, GRK7, GNA11, GNAI1, GNAL, GRB2, GNAI3, GNA14, GSK3B, PIK3CB, IRS1, AKT1, PIK3CG, GRK5, MTOR, GNAT3, PIK3R5, PIK3CD, GNAQ, PIK3R6, PIK3R3, GRK3, PIK3R4, AKT3, GRK2, GNAT1, GRK1, PIK3CA, GRK6, GRK4

Caption: The role of GRK2 in cardiac insulin receptor signaling and myocyte glucose uptake. A) Normally, insulin binding to its receptor activates a downstream signaling process involving IRS1 that ultimately results in the movement of GLUT4 from the cytosol to the membrane, allowing for increased glucose uptake. B) Excess GRK2, as in heart failure, attenuates the insulin response via phosphorylation of IRS1 and inhibition of GLUT4 membrane translocation. The net result of GRK2’s action on the insulin signaling pathway in the myocyte is insulin resistance and glucose intolerance.
